# ZCF1 regulon

Organism: Candida albicans SC5314
Source: YEASTRACT+
Targets: 1 genes: 1 with DNA binding evidence, 1 with expression evidence, 1 with both
Sign: positive means that the factor raises the gene's expression

RT-PCR - wt vs mutant promoter sequence (direct evidence; PMID 27589033). Strain SC5314. Condition: SCAA medium growth, 30.C. Genes negatively regulated (1):
PMT1

RT-PCR - wt vs TF mutant (indirect evidence; PMID 27589033). Strain SC5314. Condition: YPD 30.C. Genes negatively regulated (1):
PMT1

Systematic name: C3_02640C_A
Product: Zcf1p
